# ARNT (aryl hydrocarbon receptor nuclear translocator)

Organism: Homo sapiens
Source: HTRIdb
Content: experimentally verified transcription factor binding to human genes, grouped by technique and paper

Electrophoretic Mobility Shift Assay, PMID 12801909 (1):
- CYP1B1 (cytochrome P450 family 1 subfamily B member 1)

Electrophoretic Mobility Shift Assay, PMID 9466822 (1):
- UGT1A6 (UDP glucuronosyltransferase family 1 member A6)
